oleuropein beta-glucosidase
EC 3.2.1.206
Class: Hydrolases > Glycosylases > Glycosidases, i.e. enzymes that hydrolyse O- and S-glycosyl compounds
Systematic name: oleuropein 2-beta-D-glucohydrolase
Also called: OeGLU (gene name)

[Reaction]
oleuropein + H2O = oleuropein aglycone + D-glucopyranose

[Reactions in KEGG]
Oleuropein + H2O <=> Oleuropein aglycone + D-Glucose (R11942)

[Substrates]
oleuropein; H2O

[Products]
oleuropein aglycone; D-glucopyranose

[Comment]
Oleuropein is a glycosylated secoiridoid exclusively biosynthesized by members of the Oleaceae plant family where it is part of a defence system againt herbivores. The enzyme also hydrolyses ligstroside and demethyloleuropein.

[Orthologs]
oleuropein beta-glucosidase (OEGLU, K22425)

[History]
EC 3.2.1.206 created 2017

[References]
Ciafardini G et al. Hydrolysis of Oleuropein by Lactobacillus plantarum Strains Associated with Olive Fermentation. Appl Environ Microbiol 60:4142-7 (1994) PMID:16349442
Romero-Segura C et al. Purification and characterization of an olive fruit beta-glucosidase involved in  the biosynthesis of virgin olive oil phenolics. J Agric Food Chem 57:7983-8 (2009) PMID:19689134
Gutierrez-Rosales F et al. beta-Glucosidase involvement in the formation and transformation of oleuropein during the growth and development of olive fruits (Olea europaea L. cv. Arbequina) grown under different farming practices. J Agric Food Chem 60:4348-58 (2012) PMID:22475562
Koudounas K et al. A defence-related Olea europaea beta-glucosidase hydrolyses and activates oleuropein into a potent protein cross-linking agent. J Exp Bot 66:2093-106 (2015) PMID:25697790
Koudounas K et al. The C-Domain of Oleuropein beta-Glucosidase Assists in Protein Folding and Sequesters the Enzyme in Nucleus. Plant Physiol 174:1371-1383 (2017) PMID:28483880
